Mumps-V inhibition of STAT3 via DDB1/CUL4A (Human-Paramyxovirus)
Organism: Homo sapiens, Mumps virus strain SBL
Type: Gene Ontology causal activity model
Gene products: CUL4A, DDB1, P/V/I, RBX1, STAT3

Activities:
1. molecular adaptor activity, enabled by P/V/I [PMID 12743296]
   input: DDB1 [PMID 12743296]; STAT3 [PMID 12743296]
   part of: symbiont-mediated suppression of host JAK-STAT cascade via inhibition of STAT2 activity [PMID 16051811]
   directly positively regulates (+) step 2 (DDB1 cullin family protein binding)
2. cullin family protein binding, enabled by DDB1 [PMID 14739464]
   input: CUL4A [PMID 10585395]
   part of: positive regulation of protein catabolic process [PMID 16949367]
   directly positively regulates (+) step 3 (CUL4A ubiquitin protein ligase activity)
3. ubiquitin protein ligase activity, enabled by CUL4A [PMID 20870715]
   input: RBX1 [PMID 20870715]
   part of: positive regulation of protein catabolic process [PMID 20870715]
   directly positively regulates (+) step 4 (RBX1 ubiquitin protein ligase activity)
4. ubiquitin protein ligase activity, enabled by RBX1 [PMID 11027288]
   input: STAT3 [PMID 16051811]
   occurs in: nucleus [PMID 11027288]
   part of: positive regulation of protein catabolic process [PMID 11027288]
   directly negatively regulates (-) step 5 (STAT3 DNA-binding transcription factor activity, RNA polymerase II-specific) [PMID 11027288]
5. DNA-binding transcription factor activity, RNA polymerase II-specific, enabled by STAT3 [PMID 17344214]
   occurs in: nucleus [PMID 12743296]
   part of: cytokine-mediated signaling pathway [PMID 12743296]